Reaction: NADH (MNXM10) + eicosanoate (MNXM2976) = dehydroabietadienal (MNXM734770) + NAD(+) (MNXM8) + H2O (WATER)
Not balanced or not checked.

The same reaction in each source database:
- ModelSEED: H2O + NAD + 10 H+ + dehydroabietadienal = NADH + Arachidic acid

Names: aldehyde dehydrogenase [NAD(P)+]; ALDEHYDE-DEHYDROGENASE-NADORNOP+-RXN.c.metaexp.ARACHIDIC_ACID_CPD-8724_NAD_NADH; ALDH; aldehyde:NAD(P)+ oxidoreductase; aldehyde dehydrogenase [NAD(P)(+)]
EC numbers: 1.2.1.5 (aldehyde dehydrogenase [NAD(P)(+)])
Source identifiers: ModelSEED rxn36372
MetaNetX MNXR181690
